A biochemical reaction

## Equation
D-Ribose 5-phosphate + D-Glyceraldehyde 3-phosphate + L-Glutamine <=> Pyridoxal phosphate + L-Glutamate + 3 H2O + Orthophosphate

## Compounds
* H2O (C00001, H2O)
* Orthophosphate (C00009, H3PO4)
* Pyridoxal phosphate (C00018, C8H10NO6P)
* L-Glutamate (C00025, C5H9NO4)
* L-Glutamine (C00064, C5H10N2O3)
* D-Ribose 5-phosphate (C00117, C5H11O8P)
* D-Glyceraldehyde 3-phosphate (C00118, C3H7O6P)

## Substrate-product pairs
* L-Glutamate / L-Glutamine (RC00010)
* Pyridoxal phosphate / D-Glyceraldehyde 3-phosphate (RC01783)
* Pyridoxal phosphate / D-Ribose 5-phosphate (RC03049)

## Pathways
* Vitamin B6 metabolism (map00750)
* Metabolic pathways (map01100)
* Biosynthesis of cofactors (map01240)

## Modules
* Pyridoxal phosphate biosynthesis, R5P + glyceraldehyde-3P + glutamine => pyridoxal-P (M00916)

Name of this reaction: D-ribose 5-phosphate,D-glyceraldehyde 3-phosphate pyridoxal 5'-phosphate-lyase (glutamine-hydrolyzing)
KEGG reaction R10089

## Enzymes
* pyridoxal 5'-phosphate synthase (glutamine hydrolysing) (EC 4.3.3.6)

## Orthologs
* pyridoxal 5'-phosphate synthase pdxS subunit (pdxS, pdx1, K06215): budding yeast SNZ3, SNZ1, SNZ2; Arabidopsis PDX1.1, PDX1.2, RSR4
* pyridoxal 5'-phosphate synthase pdxT subunit (pdxT, pdx2, K08681): budding yeast SNO3, SNO1, SNO2; Arabidopsis PDX2

## Comment
* two-step reaction (see R00256+R10088)

## Cross-references
* RHEA: 31510
